1-18:0-2-18:2-phosphatidylcholine (cpd25134) in ModelSEED biochemistry

formula C44H84NO8P, charge 0, mass 785.0; SMILES CCCCC/C=C\C/C=C\CCCCCCCC(=O)O[C@H](COC(=O)CCCCCCCCCCCCCCCCC)COP(=O)([O-])OCC[N+](C)(C)C; InChIKey FORFDCPQKJHEBF-VPUSDGANSA-N

Synonyms: (2R)-2-[(9Z,12Z)-octadeca-9,12-dienoyloxy]-3-(octadecanoyloxy)propyl 2-(trimethylammonio)ethyl phosphate; (2R)-2-[(9Z,12Z)-octadeca-9,12-dienoyloxy]-3-(octadecanoyloxy)propyl 2-(trimethylazaniumyl)ethyl phosphate; 1-Stearoyl-2-linoleoyl-sn-glycero-3-phosphatidylcholine; 1-octadecanoyl-2-(9Z,12Z)-octadecadienoyl-sn-glycero-3-phosphocholine; 1-octadecanoyl-2-(9Z,12Z-octadecadienoyl)-sn-glycero-3-phosphocholine; 1-stearoyl-2-linoleoyl-GPC; 1-stearoyl-2-linoleoyl-GPC (18:0/18:2); 18:0-18:2-PC

MetaCyc CPD-8279; ChEBI 84822

Formed in:
- H2O [inside] + ATP [inside] + 1-18:0-2-18:2-phosphatidylcholine [inside] => ADP [inside] + Phosphate [inside] + H+ [inside] + 1-18:0-2-18:2-phosphatidylcholine [outside] (rxn18241, EC 3.6.3.1)
Consumed in:
- H2O + 1-18:0-2-18:2-phosphatidylcholine => H+ + Linoleate + 1-18:0-lysoPC (rxn51313)
- H2O + 1-18:0-2-18:2-phosphatidylcholine => H+ + ocdca + 2-(9Z,12Z-octadecadienoyl)-sn-glycero-3-phosphocholine (rxn54133)
- 1-18:0-2-18:2-phosphatidylcholine + N-(acetyl)-sphing-4-enine <=> 1-18:0-lysoPC + 1-(9Z,12Z-octadecadienoyl)-N-acetylsphing-4-enine (rxn54221)
- 1-18:0-2-18:2-phosphatidylcholine + N-(acetyl)-sphing-4-enine <=> 1-octadecanoyl-N-(acetyl)-sphing-4-enine + 2-(9Z,12Z-octadecadienoyl)-sn-glycero-3-phosphocholine (rxn54222)